Reactions of EC class 6.3.5 outside named pathways (BKMS-react)

1. ATP + cobyrinate + L-glutamine + H2O = ADP + phosphate + cobyrinate c-monamide + L-glutamate
   enzyme: cobyrinate a,c-diamide synthase (EC 6.3.5.11)
   note: natural substrates
   ids: MetaCyc RXN-14256; BRENDA BR49517
2. ATP + cobyrinate c-monamide + L-glutamine + H2O = ADP + phosphate + cobyrinate a,c-diamide + L-glutamate
   enzyme: cobyrinate a,c-diamide synthase (EC 6.3.5.11); hydrogenobyrinic acid a,c-diamide synthase (glutamine-hydrolysing) (EC 6.3.5.9)
   note: natural substrates
   ids: MetaCyc RXN-14257; BRENDA BR49518
3. ATP + beta-D-GlcNAc-(1->4)-Mur2Ac(oyl-L-Ala-gamma-D-Glu-L-Lys-D-Ala-D-Ala)-diphospho-ditrans,octacis-undecaprenol = ADP + beta-D-GlcNAc-(1->4)-MurNAc-L-Ala-gamma-D-O-P-Glu-L-Lys-D-Ala-D-Ala-diphospho-ditrans,octacis-undecaprenol
   enzyme: lipid II isoglutaminyl synthase (glutamine-hydrolysing) (EC 6.3.5.13)
   note: natural substrates
   ids: MetaCyc RXN-11339; BRENDA BR52713
4. L-glutamic acid gamma-hydroxamate + H2O = L-Glu + hydroxylamine
   enzyme: asparagine synthase (glutamine-hydrolysing) (EC 6.3.5.4)
   note: natural substrates
   ids: MetaCyc RXN1R65-43; SABIO-RK 6921; BRENDA BS140245
5. beta-D-GlcNAc-(1->4)-Mur2Ac(oyl-L-Ala-gamma-D-O-P-Glu-L-Lys-D-Ala-D-Ala)-diphospho-ditrans,octacis-undecaprenol + Ammonia <=> Undecaprenyl-diphospho-N-acetylmuramoyl-(N-acetylglucosamine)-L-alanyl-D-isoglutaminyl-L-lysyl-D-alanyl-D-alanine + Orthophosphate
   enzyme: lipid II isoglutaminyl synthase (glutamine-hydrolysing) (EC 6.3.5.13)
   note: natural substrates
   ids: MetaCyc RXN-20091
6. ATP + Malonyl-[acyl-carrier protein] + L-Glutamine + H2O <=> AMP + Diphosphate + Malonamoyl-[acyl-carrier protein] + L-Glutamate
   enzyme:  (EC 6.3.5)
   note: natural substrates, generic, protein
   ids: 
7. N3-Fumaroyl-L-2,3-diaminopropanoate + L-Glutamine + ATP + H2O <=> 3-{[(2E)-4-Amino-4-oxobut-2-enoyl]amino}-L-alanine + L-Glutamate + ADP + Orthophosphate
   enzyme:  (EC 6.3.5)
   note: natural substrates
   ids: 
8. UDP-N-acetyl-D-galactosaminuronic acid + ATP + L-Glutamine + H2O <=> UDP-2-acetamido-2-deoxy-alpha-D-galacturonamide + AMP + L-Glutamate + Diphosphate
   enzyme:  (EC 6.3.5)
   note: natural substrates
   ids: 
9. L-glutamine + L-aspartyl-[tRNAAsn] + ATP + H2O = L-glutamate + L-asparaginyl-[tRNAAsn] + phosphate + ADP + H+
   enzyme: asparaginyl-tRNA synthase (glutamine-hydrolysing) (EC 6.3.5.6)
   note: natural substrates, nucleotide
   ids: MetaCyc 6.3.5.6-RXN
10. beta-D-GlcNAc-(1->4)-Mur2Ac(oyl-L-Ala-gamma-D-O-P-Glu-L-Lys-D-Ala-D-Ala)-diphospho-ditrans,octacis-undecaprenol + NH3 = beta-D-GlcNAc-(1->4)-MurNAc-L-Ala-D-isoglutaminyl-L-Lys-D-Ala-D-Ala-diphospho-ditrans,octacis-undecaprenol + phosphate
   enzyme: lipid II isoglutaminyl synthase (glutamine-hydrolysing) (EC 6.3.5.13)
   note: natural substrates
   ids: BRENDA BR52714
11. 4-phosphooxy-L-aspartyl-tRNAAsn + NH3 = L-asparaginyl-tRNAAsn + phosphate
   enzyme: asparaginyl-tRNA synthase (glutamine-hydrolysing) (EC 6.3.5.6)
   note: natural substrates, generic, nucleotide
   ids: BRENDA BR52709
12. 5-phosphooxy-L-glutamyl-tRNAGln + NH3 = L-glutaminyl-tRNAGln + phosphate
   enzyme: glutaminyl-tRNA synthase (glutamine-hydrolysing) (EC 6.3.5.7)
   note: natural substrates, generic, nucleotide
   ids: BRENDA BR52711
13. 5'-deoxy-5'-adenosyl-cobyrinic acid + 2 ATP + 2 glutamine + 2 H2O = 5'-deoxy-5'-adenosyl-cobyrinic acid ac-diamide + 2 ADP + 2 phosphate + 2 glutamate
   enzyme: hydrogenobyrinic acid a,c-diamide synthase (glutamine-hydrolysing) (EC 6.3.5.9)
   note: natural substrates
   ids: BRENDA BS369182
14. ATP + L-glutamyl-tRNAGln = ADP + 5-phosphooxy-L-glutamyl-tRNAGln
   enzyme: glutaminyl-tRNA synthase (glutamine-hydrolysing) (EC 6.3.5.7)
   note: natural substrates, generic, nucleotide
   ids: BRENDA BR52710